Pathway: lipoprotein biosynthesis (signal peptide cleavage)
Organism: Borrelia turicatae (strain 91E135)

Class: Protein modification

Member: Lipoprotein signal peptidase, gene lspA (BT0469), UniProt A1QZQ6, EC 3.4.23.36
  Release of signal peptides from bacterial membrane prolipoproteins. Hydrolyzes -Xaa-Yaa-Zaa-|-(S,diacylglyceryl)Cys-, in which Xaa is hydrophobic (preferably Leu), and Yaa (Ala or Ser) and Zaa (Gly or Ala) have small, neutral side chains.
  Location: Cell inner membrane; Multi-pass membrane protein
  Evidence for the pathway: by sequence model
